Reactions of EC class 1.16.99 outside named pathways (BKMS-react)

- [Co(II) methylated amine-specific corrinoid protein] reductase (EC 1.16.99.1): [Co(II) methylamine-specific corrinoid protein] + reduced one electron carrier + ATP + H2O = [Co(I) methylamine-specific corrinoid protein] + oxidized electron carrier + ADP + phosphate + H+
   note: natural substrates, generic, protein
   ids: MetaCyc RXN-12915
- [Co(II) methylated amine-specific corrinoid protein] reductase (EC 1.16.99.1): [Co(II) dimethylamine-specific corrinoid protein] + reduced one electron carrier + ATP + H2O = [Co(I) dimethylamine-specific corrinoid protein] + oxidized electron carrier + ADP + phosphate + H+
   note: natural substrates, generic, protein
   ids: MetaCyc RXN-12916
- [Co(II) methylated amine-specific corrinoid protein] reductase (EC 1.16.99.1): [Co(II) trimethylamine-specific corrinoid protein] + reduced one electron carrier + ATP + H2O = [Co(I) trimethylamine-specific corrinoid protein] + oxidized electron carrier + ADP + phosphate + H+
   note: natural substrates, generic, protein
   ids: MetaCyc RXN-12917
-  (EC 1.16.99.M2): [Co(II) methanol-specific corrinoid protein] + reduced one electron carrier + ATP + H2O = [Co(I) methanol-specific corrinoid protein] + oxidized electron carrier + ADP + phosphate + H+
   note: natural substrates, generic, protein
   ids: MetaCyc RXN-21060
-  (EC 1.16.99.M3): [Co(II) methanethiol-specific corrinoid protein] + reduced one electron carrier + ATP + H2O = [Co(I) methanethiol-specific corrinoid protein] + oxidized electron carrier + ADP + phosphate + H+
   note: natural substrates, generic, protein
   ids: MetaCyc RXN-21061
-  (EC 1.16.99.M4): [Co(II) quaternary-amine-specific corrinoid protein] + reduced one electron carrier + ATP + H2O = [Co(I) quaternary-amine-specific corrinoid protein] + oxidized electron carrier + ADP + phosphate + H+
   note: natural substrates, generic, protein
   ids: MetaCyc RXN-21064
- [Co(II) methylated amine-specific corrinoid protein] reductase (EC 1.16.99.1): ATP + a [Co(II) methylamine-specific corrinoid protein] + reduced acceptor + H2O = ADP + phosphate + a [Co(I) methylamine-specific corrinoid protein] + acceptor
   note: natural substrates, generic, protein
   ids: BRENDA BR53276
- [Co(II) methylated amine-specific corrinoid protein] reductase (EC 1.16.99.1): ATP + a [Co(II) trimethylamine-specific corrinoid protein] + reduced acceptor + H2O = ADP + phosphate + a [Co(I) trimethylamine-specific corrinoid protein] + acceptor
   note: natural substrates, generic, protein
   ids: BRENDA BR53278
- [Co(II) methylated amine-specific corrinoid protein] reductase (EC 1.16.99.1): ATP + a [Co(II) dimethylamine-specific corrinoid protein] + reduced acceptor + H2O = ADP + phosphate + a [Co(I) dimethylamine-specific corrinoid protein] + acceptor
   note: natural substrates, generic, protein
   ids: BRENDA BR53277